A drug

Properties:
Formula: C5H9NO3
Exact mass: 131.0582
Mol weight: 131.13

Efficacy:
Antineoplastic, Photosensitizer

This drug is Aminolevulinic acid.
KEGG drug D07567

Classification:
Anatomical Therapeutic Chemical (ATC) classification > L ANTINEOPLASTIC AND IMMUNOMODULATING AGENTS > L01 ANTINEOPLASTIC AGENTS > L01X OTHER ANTINEOPLASTIC AGENTS > L01XD Sensitizers used in photodynamic/radiation therapy > L01XD04 Aminolevulinic acid

Comment:
Same as: C00430
ATC code: L01XD04
Chemical structure group: DG00708
Product (DG00708): D02908<JP/US>

Cross-references:
CAS: 106-60-5
PubChem: 51091887
ChEBI: 17549
PDB-CCD: FVT[PDBj]
LigandBox: D07567
J-GLOBAL: J38.537I
